Clofibric Acid
Homo sapiens, Comparative Toxicogenomics Database, MeSH D002995

Clofibric Acid results in increased expression of mRNA:
- ANGPTL4, CPT1A, PLIN2 (PMID 21214675)
- CYP2C8, CYP3A4, UGT1A1 (PMID 15771232)
- CYP2C9 (PMID 15802389)
- SERPINE1 (PMID 10364093)

Clofibric Acid results in decreased expression of mRNA:
- CXCL12, RBP1 (PMID 21214675)
- CYP2A6 (PMID 11038160)

Clofibric Acid binds to protein:
- PPARA, PPARD, PPARG (PMID 11779144)

Clofibric Acid results in increased activity of protein:
- CYP2C8, CYP3A4 (PMID 15771232)

Clofibric Acid results in decreased activity of protein:
- CYP2A6 (PMID 11038160)

Clofibric Acid results in increased expression of protein:
- CYP2C8 (PMID 15771232)

Clofibric Acid results in increased secretion of protein:
- SERPINE1 (PMID 10364093)

Interactions in context:
- UGT1A10 protein results in increased glucuronidation of Clofibric Acid (PMID 15117964)
- UGT1A3 affects the susceptibility to Clofibric Acid (PMID 17880178)
- UGT1A3 protein results in increased glucuronidation of Clofibric Acid (PMID 15117964)
- UGT1A7 protein results in increased glucuronidation of Clofibric Acid (PMID 15117964)
- UGT1A8 protein results in increased glucuronidation of Clofibric Acid (PMID 15117964)
- UGT1A9 affects the susceptibility to Clofibric Acid (PMID 17880178)
- isoborneol inhibits the reaction [UGT2B7 results in increased susceptibility to Clofibric Acid] (PMID 17880178)
- pimagedine inhibits the reaction [UGT2B7 results in increased susceptibility to Clofibric Acid] (PMID 17880178)
- UGT2B7 protein alternative form results in increased glucuronidation of Clofibric Acid (PMID 8423545)
- UGT2B7 protein results in increased glucuronidation of Clofibric Acid (PMID 8517101)
- UGT2B7 results in increased susceptibility to Clofibric Acid (PMID 17880178)
